yybP-ykoY regulon
Streptococcus gallolyticus UCN34, RegPrecise 3

Regulator family: RF00080
Regulog: yybP-ykoY - Streptococcaceae
Regulator type: RNA regulatory element
Size: 1 genes in 1 operons
Method: comparative genomics reconstruction; positions are relative to the first gene's start codon

Regulated operons:
Operon atcL
  Element: TTTGCGACTGAAAAA... at -134 (score 34.8)
  atcL (GALLO_1503): Calcium-transporting ATPase (EC 3.6.3.8)
